Relations of Homo sapiens EGFR in Recon X, through Pathway Commons
The pairs below are inferred automatically from reactions and complexes. Any citations are for those, not for the pair itself.

EGFR catalyses a step that follows the step catalysed by ACAA2 [PMID 6361812, 8132483, 14598172, 20195903, 20490924]; ACADM [PMID 6361812, 8132483, 14598172, 20195903, 20490924]; ACSM1 [PMID 3297476, 6361812, 8132483, 11470804, 14598172]; BBOX1 [PMID 6361812, 8132483, 9753662, 14598172]; CPT1A [PMID 44, 3955080, 6361812, 7551818, 7977144, 8132483 and 31 more]; CPT1B [PMID 44, 3955080, 6361812, 7551818, 7977144, 8132483 and 31 more]; CPT1C [PMID 44, 3955080, 6361812, 7551818, 7977144, 8132483 and 31 more]; CPT2 [PMID 44, 3955080, 6361812, 7551818, 7977144, 8132483 and 31 more]; ECHS1 [PMID 6361812, 8132483, 14598172, 20195903, 20490924]; HADH [PMID 6361812, 8132483, 14598172, 20195903, 20490924]; IDH1 [PMID 1735445, 1988962, 2355017, 6361812, 7892212, 8132483 and 1 more]; IDH2 [PMID 1735445, 1988962, 2355017, 6361812, 7892212, 8132483 and 1 more]; SLC22A5 [PMID 6361812, 8132483, 9933568, 12827517, 12883891, 14598172]; SLC25A20 [PMID 6361812, 8132483, 14598172].
EGFR catalyses a step that precedes the step catalysed by CPT1A [PMID 6361812, 8132483, 14598172, 18175080, 20591710]; CPT1B [PMID 6361812, 8132483, 14598172, 18175080, 20591710]; CPT1C [PMID 6361812, 8132483, 14598172, 18175080, 20591710]; CPT2 [PMID 6361812, 8132483, 14598172, 18175080, 20591710]; CRAT [PMID 3759988, 6361812, 8132483, 11257506, 14598172]; SLC25A20 [PMID 6361812, 8132483, 14598172]; SPR [PMID 1735445, 1988962, 2355017, 6361812, 7892212, 8132483 and 1 more].
EGFR controls transport of the chemical (R)-carnitine [PMID 6361812, 8132483, 14598172]; butyryl-CoA(4-) [PMID 6361812, 8132483, 14598172].